MNXR164659: reaction in the MetaNetX namespace

Reaction: a holo-[aureothin polyketide synthase] (MNXM1089679) + aureothin biosynthesis intermediate alpha2 (MNXM1559945) = (8E,10E)-2,4,8,10-tetramethyl-11-(4-nitrophenyl)-3,5-dioxoundeca-8,10-dienoyl-[aureothin polyketide synthase] (MNXM743840)
Mass and charge balanced.

The same reaction in each source database:
- MetaCyc RXN-20208: (8E,10E)-2,4,8,10-tetramethyl-11-(4-nitrophenyl)-3,5-dioxoundeca-8,10-dienoyl-[aureothin polyketide synthase] => aureothin biosynthesis intermediate alpha2 + a holo-[aureothin polyketide synthase]
